Tsc1 (MGI:MGI:1929183)
Organism: Mus musculus
Type: Gene Ontology causal activity model

Annotated activities:
- Tsc1 acts causally upstream of or within negative regulation of cell population proliferation [mutant phenotype: PMID 11438694]
- Tsc1 acts causally upstream of or within embryo development [mutant phenotype: PMID 15888477]
- Tsc1 acts causally upstream of or within nervous system development [mutant phenotype: PMID 17522300]
- Tsc1 acts causally upstream of or within cardiac muscle cell differentiation (occurs in heart; results in acquisition of features of cardiac muscle cell) [mutant phenotype: PMID 11438694]
- Tsc1 acts causally upstream of or within cerebral cortex development [mutant phenotype: PMID 17522300]
- Tsc1 acts causally upstream of or within synapse organization [mutant phenotype: PMID 16286931]
- Tsc1 acts causally upstream of or within negative regulation of cell size [genetic interaction: PMID 16286931]
- Tsc1 acts causally upstream of or within D-glucose import across plasma membrane [mutant phenotype: PMID 18511518]
- Tsc1 acts causally upstream of or within regulation of protein kinase activity [genetic interaction: PMID 15185396]
- Tsc1 acts causally upstream of or within neural tube closure [mutant phenotype: PMID 11438694]
- Tsc1 acts causally upstream of or within memory T cell differentiation [mutant phenotype: PMID 25271321]
- Tsc1 acts causally upstream of or within myelination [mutant phenotype: PMID 17522300]
- Tsc1 acts causally upstream of or within hippocampus development [mutant phenotype: PMID 17522300]
- Tsc1 acts causally upstream of or within potassium ion transport [genetic interaction: PMID 16393152]
- Tsc1 acts causally upstream of or within cell projection organization [mutant phenotype: PMID 16286931]
- Tsc1 acts causally upstream of or within kidney development [mutant phenotype: PMID 15888477]
- Tsc1 acts causally upstream of or within adaptive immune response [mutant phenotype: PMID 25271321]
Other statements:
- Tsc1 (located in cytoplasm) [direct assay: PMID 16286931]